Relations of Homo sapiens 4-oxoglutaramate in HumanCyc, through Pathway Commons
These relations were computed from reaction records, so a cited paper may support only one of the underlying steps.

4-oxoglutaramate is produced from 4-Imidazolone-5-propanoate(1-); hydrogen donor.
4-oxoglutaramate is used to produce 2-oxoglutarate(2-); ammonium.